Cyanoamino acid metabolism in an organism that the file does not name
Subsystem of OptFlux repository model iCyj826, a genome-scale metabolic model of an organism that the file does not name. It holds 1 reaction and 1 gene.
The model file names no subsystems; reactions are grouped by the subsystem or pathway that their identifiers have in BiGG, VMH, KEGG or MetaCyc, so a group may be only a fragment of its pathway.

1. Formamide amidohydrolase, EC 3.5.1.49
   H2O + Formamide -> NH3 + Formate  (cytosol)
   Genes: Cyan7822_4316